7 reactions in ModelSEED biochemistry, ordered through shared intermediates.

1. H2O + (+)-Pinoresinol + Acceptor <=> Donor-H2 + (+)-6-hydroxypinoresinol
  unnamed reaction, rxn42641
2. H2O + Acceptor + (+)-6-hydroxypinoresinol <=> Donor-H2 + 2-methoxyhydroquinone + 4-(4-hydroxy-3-methoxyphenyl)-tetrahydro-3H-furo[3,4-c]furan-1-one
  unnamed reaction, rxn41410
3. H2O + 4-(4-hydroxy-3-methoxyphenyl)-tetrahydro-3H-furo[3,4-c]furan-1-one <=> H+ + 5-(4-hydroxy-3-methoxyphenyl)-4-(hydroxymethyl)oxolane-3-carboxylate
  unnamed reaction, rxn41161
4. 5-(4-hydroxy-3-methoxyphenyl)-4-(hydroxymethyl)oxolane-3-carboxylate <=> Vanillin + UNKNOWN
  unnamed reaction, rxn44119
5. H2O + NAD + Vanillin => NADH + 2 H+ + Vanillate
  vanillin:NAD oxidoreductase, rxn03969; EC 1.2.1.67; dG'0 -8.5 +/- 0.4 kcal/mol (eQuilibrator)
6. H2O + Acceptor + 4-(4-hydroxy-3-methoxyphenyl)-tetrahydro-3H-furo[3,4-c]furan-1-one <=> Donor-H2 + 4-hydroxy-4-(4-hydroxy-3-methoxyphenyl)-tetrahydrofuro[3,4-c]furan-1-one
  unnamed reaction, rxn42721
7. 4-hydroxy-4-(4-hydroxy-3-methoxyphenyl)-tetrahydrofuro[3,4-c]furan-1-one <=> Vanillin + UNKNOWN
  unnamed reaction, rxn46400

Name of this MetaCyc pathway: pinoresinol degradation
Classes: Aromatic Compound Degradation; Degradation/Utilization/Assimilation